Target: PCDHGA3
Organism: Homo sapiens
Identifier: Q9Y5H0
Protein name: Protocadherin gamma-A3

Regulation collected from pathway and interaction resources:
1. PCDHGA3 (Protocadherin gamma-A3) acts on PCDHGA3 [CellChatDB; PMID 32694982, 35253643]
2. PCDHA10 (Protocadherin alpha-10) activates PCDHGA3 [SIGNOR; PMID 16697637]
3. PCDHA2 (Protocadherin alpha-2) activates PCDHGA3 [SIGNOR; PMID 16697637]
4. AR (Androgen receptor) regulates transcription of PCDHGA3 [HTRIdb; PMID 20610535]

Intercellular roles and location: adhesion, cell adhesion, cell surface, cell surface ligand, extracellular, intracellular, plasma membrane, plasma membrane transmembrane, receptor, transmembrane